EC 1.21.4.4: betaine reductase (BRENDA)
Reaction: acetyl phosphate + trimethylamine + thioredoxin disulfide + H2O = betaine + phosphate + thioredoxin
Class: Oxidoreductases > Catalysing the reaction X-H + Y-H = X-Y > With a disulfide as acceptor
Synonyms: reductase, betaine

Hormann, K.; Andreesen, J.R. Reductive cleavage of sarcosine and betaine by Eubacterium acidaminophilum via enzyme systems different from glycine reductase (1989), Arch. Microbiol., 153, 50-59.
Organisms: Peptoclostridium acidaminophilum
Natural substrates and products: N,N,N-trimethylglycine + phosphate + thioredoxin -> acetyl phosphate + trimethylamine + thioredoxin disulfide
Substrates and products: N,N,N-trimethylglycine + dithioerythritol -> ?; N,N,N-trimethylglycine + NADPH -> ? + NADP+
Cofactors: NADH; NADPH (preferred donor)
KM: 7.5 mM for dithioerythritol (pH 7.7, 30°C); 9 mM for betaine (pH 7.7, 30°C)
Specific activity: 0.117 µmol/min/mg
pH optimum: 7.7-8
Temperature optimum: 37 °C
Storage: -20°C, crude extract, stable

Meyer, M.; Granderath, K.; Andreesen, J.R. Purification and characterization of protein PB of betaine reductase and its relationship to the corresponding proteins glycine reductase and sarcosine reductase from Eubacterium acidaminophilum (1995), Eur. J. Biochem., 234, 184-191.
Organisms: Peptoclostridium acidaminophilum
Natural substrates and products: N,N,N-trimethylglycine + phosphate + thioredoxin -> acetyl phosphate + trimethylamine + thioredoxin disulfide
Subunits: tetramer (alpha2,beta2, 2 * 45000 + 2 * 48000, SDS-PAGE)
Molecular weight: 45000 Da (alpha2,beta2, 2 * 45000 + 2 * 48000, SDS-PAGE); 48000 Da (alpha2,beta2, 2 * 45000 + 2 * 48000, SDS-PAGE); 200000 Da (gel filtration)
Temperature optimum: 37 °C (assay at)
Purification: homogeneity, betaine specific subunits of protein B